MNXR158233: Transport of 3-Hydroxy-L-Kynurenine

Reaction: 3-hydroxy-L-kynurenine (MNXM728564) [side 1] + L-tryptophan (MNXM741553) [side 2] = 3-hydroxy-L-kynurenine (MNXM728564) [side 2] + L-tryptophan (MNXM741553) [side 1]
Mass and charge balanced. Transport between compartments.
Compounds:
- 3-hydroxy-L-kynurenine (MNXM728564; chebi:58125), C10H12N2O4, charge 0, SMILES NC1=C(O)C=CC=C1C(=O)C[C@H]([NH3+])C(=O)[O-]
- L-tryptophan (MNXM741553; chebi:57912), C11H12N2O2, charge 0, SMILES [NH3+][C@@H](CC1=CNC2=C1C=CC=C2)C(=O)[O-]

The same reaction in each source database:
- BiGG HKYNRtr (Transport of 3-Hydroxy-L-Kynurenine): L-Tryptophan [extracellular] + 3 Hydroxy L kynurenine C10H12N2O4 [cytosol] = L-Tryptophan [cytosol] + 3 Hydroxy L kynurenine C10H12N2O4 [extracellular]
- Rhea 71187: 3-hydroxy-L-kynurenine(out) + L-tryptophan(in) = 3-hydroxy-L-kynurenine(in) + L-tryptophan(out)
- VMH HKYNRtr: L-tryptophan [cytosol] + 3-hydroxy-L-kynurenine [extracellular] => 3-hydroxy-L-kynurenine [cytosol] + L-tryptophan [extracellular]
